Menin-associated histone methyltransferase complex

Organism: Homo sapiens

Subunits:
Set1/Ash2 histone methyltransferase complex subunit ASH2 (ASH2L, UniProt Q9UBL3). Component of the Set1/Ash2 histone methyltransferase (HMT) complex, a complex that specifically methylates 'Lys-4' of histone H3, but not if the neighboring 'Lys-9' residue is already methylated. As part of the MLL1/MLL complex it is involved in methylation and dimethylation at 'Lys-4' of histone H3. May function as a transcriptional regulator. May play a role in hematopoiesis.
Protein dpy-30 homolog (DPY30, UniProt Q9C005). As part of the MLL1/MLL complex, involved in the methylation of histone H3 at 'Lys-4', particularly trimethylation. Histone H3 'Lys-4' methylation represents a specific tag for epigenetic transcriptional activation. May play some role in histone H3 acetylation. In a teratocarcinoma cell, plays a crucial role in retinoic acid-induced differentiation along the neural lineage, regulating gene induction and H3 'Lys-4' methylation at key developmental loci. May also play an indirect or direct role in endosomal transport.
Menin (MEN1, UniProt O00255). Essential component of a MLL/SET1 histone methyltransferase (HMT) complex, a complex that specifically methylates 'Lys-4' of histone H3 (H3K4). Functions as a transcriptional regulator. Binds to the TERT promoter and represses telomerase expression. Plays a role in TGFB1-mediated inhibition of cell-proliferation, possibly regulating SMAD3 transcriptional activity. Represses JUND-mediated transcriptional activation on AP1 sites, as well as that mediated by NFKB subunit RELA. Positively regulates HOXC8 and HOXC6 gene expression. May be involved in normal hematopoiesis through the activation of HOXA9 expression (By similarity). May be involved in DNA repair.
DNA-directed RNA polymerase II subunit RPB2 (POLR2B, UniProt P30876), EC 2.7.7.6. DNA-dependent RNA polymerase catalyzes the transcription of DNA into RNA using the four ribonucleoside triphosphates as substrates. Second largest component of RNA polymerase II which synthesizes mRNA precursors and many functional non-coding RNAs. Proposed to contribute to the polymerase catalytic activity and forms the polymerase active center together with the largest subunit. Pol II is the central component of the basal RNA polymerase II transcription machinery. It is composed of mobile elements that move relative to each other. RPB2 is part of the core element with the central large cleft, the clamp element that moves to open and close the cleft and the jaws that are thought to grab the incoming DNA template (By similarity).
Retinoblastoma-binding protein 5 (RBBP5, UniProt Q15291). In embryonic stem (ES) cells, plays a crucial role in the differentiation potential, particularly along the neural lineage, regulating gene induction and H3 'Lys-4' methylation at key developmental loci, including that mediated by retinoic acid (By similarity). As part of the MLL1/MLL complex, involved in mono-, di- and trimethylation at 'Lys-4' of histone H3. Histone H3 'Lys-4' methylation represents a specific tag for epigenetic transcriptional activation.
Histone-lysine N-methyltransferase MLL4 (WBP7, UniProt Q9UMN6), EC 2.1.1.43. Histone methyltransferase. Methylates 'Lys-4' of histone H3. H3 'Lys-4' methylation represents a specific tag for epigenetic transcriptional activation. Plays a central role in beta-globin locus transcription regulation by being recruited by NFE2. Plays an important role in controlling bulk H3K4me during oocyte growth and preimplantation development. Required during the transcriptionally active period of oocyte growth for the establishment and/or maintenance of bulk H3K4 trimethylation (H3K4me3), global transcriptional silencing that preceeds resumption of meiosis, oocyte survival and normal zygotic genome activation.
WD repeat-containing protein 5 (WDR5, UniProt P61964). Contributes to histone modification. May position the N-terminus of histone H3 for efficient trimethylation at 'Lys-4'. As part of the MLL1/MLL complex it is involved in methylation and dimethylation at 'Lys-4' of histone H3. H3 'Lys-4' methylation represents a specific tag for epigenetic transcriptional activation. As part of the NSL complex it may be involved in acetylation of nucleosomal histone H4 on several lysine residues. May regulate osteoblasts differentiation.